Type: protein
Organism: Homo sapiens

Targets:
[this protein] up-regulates APH1A by binding. PMID 12857757, PMID 12471034, PMID 12297508
[this protein] up-regulates PSEN1 by binding. PMID 14572442, PMID 12471034, PMID 12603837
[this protein] up-regulates PSEN2 by binding. PMID 10993067
[this protein] is a component of gamma-secretase (complex). PMID 25610395

Regulator: NCSTN
Identifier: Q92542
Protein name: Nicastrin